Relations of Homo sapiens TIPARP-AS1 in Comparative Toxicogenomics Database, through Pathway Commons
Pathway Commons computed the links between genes from records about chemicals. Many just mean that two genes share a chemical or a treatment in the cited papers.

TIPARP-AS1 controls expression of CYP1A1 [PMID 29274782].
TIPARP-AS1 has its expression controlled by AHR [PMID 29274782].
TIPARP-AS1 is affected by 17beta-estradiol [PMID 31614463]; 2,3,7,8-tetrachlorodibenzodioxine [PMID 29274782]; aflatoxin B1 [PMID 27153756]; methylisothiazolinone [PMID 31629900]; valproic acid [PMID 29154799].